Organism: Neonectria sp. (strain DH2)

Member: Hybrid PKS-NRPS synthetase iliA, gene iliA, UniProt P0DO30, EC 2.3.1.-, 6.3.2.-
  L-tyrosine + holo-[ACP] + 7 malonyl-CoA + acetyl-CoA + 8 AH2 + 2 S-adenosyl-L-methionine + ATP + 4 H(+) => N-[(4E,6E,10S,12Z,14E)-6,10-dimethyl-3-oxohexadeca-4,6,12,14-tetraenoyl]-L-tyrosyl-[ACP] + 8 A + AMP + 2 S-adenosyl-L-homocysteine + 7 CO2 + diphosphate + 8 CoA + 6 H2O [RHEA:64544] PMID:31216742
  Function: Hybrid PKS-NRPS synthetase; part of the gene cluster that mediates the biosynthesis of ilicicolin H, a 4-hydroxy-2-pyridonealkaloid that has potent and broad antifungal activities by inhibiting the mitochondrial respiration chain (PubMed:31216742). IliA assembles the backbone of ilicicolin H (PubMed:31216742). The PKS portion and trans-acting enoyl reductase iliB work together to construct an octaketide, and two methyl groups are introduced by the MT domain during the chain assembly (PubMed:31216742). The nascent chain is then condensed with tyrosine, catalyzed by the C domain, and the resulting PKS-NRPS hybrid is offloaded by the RED domain to form an advanced tetramic acid intermediate (PubMed:31216742). The biosynthesis of ilicicolin H starts with formation of the tetramic acid by the hybrid PKS-NRPS synthetase iliA with the partnering trans-enoyl reductase iliB since iliA lacks a designated enoylreductase (ER) domain. The cytochrome P450 monooxygenase iliC then catalyzes the ring expansion of the tetramate to the acyclic 2-pyridone. The pericyclase iliD further converts the acyclic 2-pyridone into 8-epi-ilicicolin H. 8-epi-ilicicolin H might then spontaneously convert to ilicicolin H, since ilicicolin H is produced in the absence of the epimerase iliE, in contrast to what was observed for the Talaromyces variabilis ilicolin H biosynthetic pathway (Probable) (PubMed:31216742).
  Evidence for the pathway: experimental (PMID:31216742)
Member: Trans-enoyl reductase iliB, gene iliB, UniProt P0DO31, EC 1.-.-.-
  N-[(4E,6E,10S,12Z,14E)-6,10-dimethyl-3-oxohexadeca-4,6,12,14-tetraenoyl]-L-tyrosyl-[ACP] => (3E,5S)-3-[(2E,4E,8S,10E,12Z)-1-hydroxy-4,8-dimethyltetradeca-2,4,10,12-tetraen-1-ylidene]-5-[(4-hydroxyphenyl)methyl]pyrrolidine-2,4-dione + holo-[ACP] + H(+) [RHEA:64548] PMID:31216742
  Evidence for the pathway: experimental (PMID:31216742)
Member: Cytochrome P450 monooxygenase iliC, gene iliC, UniProt P0DO32, EC 1.-.-.-
  (3E,5S)-3-[(2E,4E,8S,10E,12Z)-1-hydroxy-4,8-dimethyltetradeca-2,4,10,12-tetraen-1-ylidene]-5-[(4-hydroxyphenyl)methyl]pyrrolidine-2,4-dione + reduced [NADPH--hemoprotein reductase] + O2 => 3-[(2E,4E,8S,10E,12Z)-4,8-dimethyltetradeca-2,4,10,12-tetraenoyl]-4-hydroxy-5-(4-hydroxyphenyl)-1,2-dihydropyridin-2-one + oxidized [NADPH--hemoprotein reductase] + 2 H2O [RHEA:64552] PMID:31216742
  Cofactors: heme
  Location: Membrane; Single-pass membrane protein
  Evidence for the pathway: experimental (PMID:31216742)
Member: S-adenosyl-L-methionine-dependent Diels-Alderase iliD, gene iliD, UniProt P0DO33, EC 2.1.-.-
  3-[(2E,4E,8S,10E,12Z)-4,8-dimethyltetradeca-2,4,10,12-tetraenoyl]-4-hydroxy-5-(4-hydroxyphenyl)-1,2-dihydropyridin-2-one => ilicicolin H [RHEA:64568] PMID:31216742
  Cofactors: S-adenosyl-L-methionine
  Evidence for the pathway: experimental (PMID:31216742)

Pathway: Mycotoxin biosynthesis in Neonectria sp. (strain DH2).
